EC 2.3.1.86: fatty-acyl-CoA synthase system

Other names: fatty-acyl-CoA synthase; yeast fatty acid synthase
Class: Transferases (EC 2.-.-.-) > Acyltransferases (EC 2.3.-.-) > Transferring groups other than amino-acyl groups (EC 2.3.1.-)
Reaction catalysed:
- acetyl-CoA + n malonyl-CoA + 2n NADPH + 4n H(+) = a long-chain-acyl-CoA + n CoA + n CO2 + 2n NADP(+)
Comments:
- The enzyme from yeasts (Ascomycota and Basidiomycota) is a multi-functional protein complex composed of two subunits.
- One subunit catalyzes the reactions EC 1.1.1.100 and EC 2.3.1.41, while the other subunit catalyzes the reactions of EC 2.3.1.38, EC 2.3.1.39, EC 4.2.1.59, EC 1.3.1.10 and EC 1.1.1.279.
- The enzyme differs from the animal enzyme (EC 2.3.1.85) in that the enoyl reductase domain requires FMN as a cofactor, and the ultimate product is an acyl-CoA (usually palmitoyl-CoA) instead of a free fatty acid.
Cofactors recorded on its proteins: pantetheine 4'-phosphate (1)
Pathways recorded on its proteins:
- Secondary metabolite biosynthesis (8)
- Mycotoxin biosynthesis (5)
- Mycotoxin biosynthesis; aflatoxin biosynthesis (2)
- Mycotoxin biosynthesis; sterigmatocystin biosynthesis (2)
- Mycotoxin biosynthesis; HC-toxin biosynthesis (2)

Swiss-Prot proteins (30 in 16 organisms):
- Aspergillus nidulans (Emericella nidulans): fasA (P78615)
- Aspergillus nidulans (strain FGSC A4 / ATCC 38163 / CBS 112.46 / NRRL 194 / M139) (Emericella nidulans): atnF (Q5AV00), atnM (Q5AV07), pkiB (Q5B7V0), pkiC (A0A1U8QK63), stcJ (Q00681), stcK (Q00706)
- Aspergillus oryzae (strain ATCC 42149 / RIB 40) (Yellow koji mold): oryfasA (Q2TXF0), oryfasB (Q2TXG3)
- Aspergillus parasiticus (strain ATCC 56775 / NRRL 5862 / SRRC 143 / SU-1): aflA (Q8TGA2), aflB (Q8TGA1)
- Candida albicans (Yeast): FAS1 (P34731), FAS2 (P43098)
- Cochliobolus carbonum (Maize leaf spot fungus) (Bipolaris zeicola): TOXC (Q92215), TOXH (S5NIA2)
- Dothistroma septosporum (Red band needle blight fungus) (Mycosphaerella pini): hexA (A7TUG9)
- Dothistroma septosporum (strain NZE10 / CBS 128990) (Red band needle blight fungus) (Mycosphaerella pini): hexA (M2YJJ3), hexB (M2XHU6)
- Gibberella zeae (strain ATCC MYA-4620 / CBS 123657 / FGSC 9075 / NRRL 31084 / PH-1) (Wheat head blight fungus) (Fusarium graminearum): FG00037 (I1S489), FG00036 (I1R9A6)
- Lachancea kluyveri (Yeast) (Saccharomyces kluyveri): FAS2 (Q765N2)
- Lodderomyces parapsilosis (strain CDC 317 / ATCC MYA-4646) (Yeast) (Candida parapsilosis): FAS2 (G8BAW7)
- Monascus ruber (Mold): pigJ (A0A1D5AG16), pigK (A0A1C8AX29)
- Penicillium patulum (Penicillium griseofulvum): FAS2 (P15368)
- Saccharomyces cerevisiae (strain ATCC 204508 / S288c) (Baker's yeast): FAS1 (P07149), FAS2 (P19097)
- Schizosaccharomyces pombe (strain 972 / ATCC 24843) (Fission yeast): fas1 (Q9UUG0), fas2 (Q10289)
- Yarrowia lipolytica (strain CLIB 122 / E 150) (Yeast) (Candida lipolytica): FAS1 (P34229)
